TRPV5
Organism: Homo sapiens
Identifier: Q9NQA5
Protein name: Transient receptor potential cation channel subfamily V member 5

Regulation collected from pathway and interaction resources:
CALM1 (Calmodulin-1) inhibits TRPV5 [HINT, TRIP; PMID 29584409, 20686800, 20926660, 21576356]
CALM2 (Calmodulin-2) inhibits TRPV5 [TRIP; PMID 20686800, 20926660, 21576356]
CALM3 (Calmodulin-3) inhibits TRPV5 [TRIP; PMID 20686800, 20926660, 21576356]
KL (Klotho) activates TRPV5 [KEGG, TRIP; PMID 16239475, 18495742, 18606998]
PRKACA (cAMP-dependent protein kinase catalytic subunit alpha) activates TRPV5 [KEGG, PhosphoSite, iPTMnet; PMID 21576356, 24828496]
TRPV6 (Transient receptor potential cation channel subfamily V member 6) activates TRPV5 [TRIP; PMID 12574114, 19295174]
BSPRY (B box and SPRY domain-containing protein) inhibits TRPV5 [TRIP; PMID 16380433]
CALB1 (Calbindin) activates TRPV5 [HPRD, SPIKE, TRIP; PMID 16763551]
MCOLN3 (Mucolipin-3) activates TRPV5 [TRIP; PMID 23469151]
PRKCA (Protein kinase C alpha type) activates TRPV5 [KEGG, PhosphoSite, SIGNOR, iPTMnet; PMID 17006539]
RAB11A (Ras-related protein Rab-11A) activates TRPV5 [KEGG, TRIP; PMID 16354700]
S100A10 (Protein S100-A10) activates TRPV5 [Lit-BM-17, TRIP; PMID 12660155]
TGM2 (Protein-glutamine gamma-glutamyltransferase 2) inhibits TRPV5 [TRIP; PMID 21952826]
UBR4 (E3 ubiquitin-protein ligase UBR4) inhibits TRPV5 [SIGNOR; PMID 23747339]
Signalling regulators without a cited paper, each activates TRPV5: SEZ6L2, TAOK2, WNK1 [KEGG]; WNK4 [Wang]
Phosphorylation at Ser299 by PRKCA [PhosphoSite, SIGNOR; PMID 17006539]
Phosphorylation at Ser654 by PRKCA [PhosphoSite, SIGNOR; PMID 17006539]
Phosphorylation at Thr708 by PRKACA [PhosphoSite]
Binding partners, no direction known: ESR1 [KEGG]; EWSR1 [HPRD, SPIKE, TRIP; PMID 16189514, 16713569]; VDR [KEGG]

Intercellular roles and location: adhesion, cell adhesion, cell surface, intracellular, ion channel, peripheral, plasma membrane, receptor, transmembrane, transporter